# enhancer of translation termination 1
KEGG ortholog K29109
Symbol: ETT1
